MNXR152249: UDPglucose:1,2-diacylglycerol 3-D-glucosyltransferase

Reaction: 50 UDP + 3-D-Glucosyl-1,2-diacylglycerol = 50 UDP-alpha-D-glucose + 1,2-Daicylglycerol (Saureus)
Not balanced or not checked.
Compounds:
- UDP (MNXM1102128; chebi:58223), C9H11N2O12P2, charge -3, SMILES O=C1C=CN([C@@H]2O[C@H](COP(=O)([O-])OP(=O)([O-])[O-])[C@@H](O)[C@H]2O)C(=O)N1
- 3-D-Glucosyl-1,2-diacylglycerol (MNXM726132; biggM:3g12dgr_SA2)
- UDP-alpha-D-glucose (MNXM1364019; chebi:58885), C15H22N2O17P2, charge -2, SMILES O=C1C=CN([C@@H]2O[C@H](COP(=O)([O-])OP(=O)([O-])O[C@H]3O[C@H](CO)[C@@H](O)[C@H](O)[C@H]3O)[C@@H](O)[C@H]2O)C(=O)N1
- 1,2-Daicylglycerol (Saureus) (MNXM91042; biggM:12dgr_SA)

The same reaction in each source database:
- BiGG UDPG12dgrGT_SA2 (UDPglucose:1,2-diacylglycerol 3-D-glucosyltransferase): 50 UDP C9H11N2O12P2 + 3-D-Glucosyl-1,2-diacylglycerol = 50 UDPglucose + 1,2-Daicylglycerol (Saureus)
